Target: PCOLCE2
Organism: Homo sapiens
Identifier: Q9UKZ9
Protein name: Procollagen C-endopeptidase enhancer 2

Regulation collected from pathway and interaction resources:
AR (Androgen receptor) regulates transcription of PCOLCE2 [HTRIdb; PMID 20610535]
EPAS1 (Endothelial PAS domain-containing protein 1) regulates transcription of PCOLCE2 [PAZAR; PMID 20061373]

Intercellular roles and location: ecm, intracellular, secreted